SynGO synapse annotation of Ppp3r1
GO-CAM causal activity model. Organism: Mus musculus.
Rationale: The role of PPP3R1 (called CNB1 in this article) is investigated using a mouse line that specifically knocks out PPP3R1 in Purkinje cells. In this mouse line, LTP is eliminated at the parallel fiber -> Purkinje cell synapse (figure 2A). Other synaptic parameters, including LTD (Figure 2) or paired pulse plasticity (Figure 3) are not affected. The names used for the mouse line are a confusing. PPP3R1 is a regulatory subunit of PP2B (calcineurin).. Experimental description: Mutant mice in which calcineurin was selectively deleted from Purkinje cells (L7-PP2B mutant) were obtained using the Cre-loxP-system, with loxP sites flanking the regulatory subunit (CNB1) of calcium/calmodulin-activated protein phosphatase 2B (referred to as PP2B-loxP) (Zeng et al., 2001).

Annotated activities:
1. activity of Ppp3r1 [PMID 20797538]
   part of: postsynaptic modulation of chemical synaptic transmission (occurs in parallel fiber to Purkinje cell synapse) [PMID 20797538]

Gene products: Ppp3r1